MNXR148185: UDP-galactose:lactosylceramide 4II-alpha-D-galactosyltransferase

Reaction: UDP (MNXM1102128) + Trihexosylceramide (MNXM1371201) = UDP-alpha-D-galactose (MNXM1104754) + LacCer (MNXM732114)
Not balanced or not checked.
EC numbers: 2.4.1.228 (lactosylceramide 4-alpha-galactosyltransferase)

The same reaction in each source database:
- ModelSEED rxn02491 (UDP-galactose:lactosylceramide 4II-alpha-D-galactosyltransferase; R03486; UDP-alpha-D-galactose:beta-D-galactosyl-(1->4)-D-glucosyl-(1<->1)-ceramide 4II-alpha-D-galactosyltransferase): UDP-galactose + LacCer = UDP + Trihexosylceramide
